Relations of Homo sapiens ARF5 in Comparative Toxicogenomics Database, through Pathway Commons
This database curates links between chemicals and genes. Its gene-to-gene pairs are inferred by rule, often only because both genes are linked to the same chemical, so the cited papers may not show a direct effect.

ARF5 has its expression controlled by FGF2 [PMID 37664457]; PPARA [PMID 19710929].
ARF5 has its state changed by AQP7 [PMID 11972053, 32406909]; AQP9 [PMID 11972053, 19341753, 32406909]; AS3MT [PMID 28537708, 32406909]; CTSL [PMID 23968587, 32406909]; GSTO1 [PMID 16930657, 32406909]; PNP [PMID 12928150, 19248796, 32406909]; SLCO1B1 [PMID 16479312, 32406909].
ARF5 is affected by 1-chloro-2,4-dinitrobenzene; 2,2',4,4'-Tetrabromodiphenyl ether [PMID 31675489]; 3,3',5,5'-tetrabromobisphenol A [PMID 31675489]; CGP 52608 [PMID 28238834]; Selenium [PMID 19244175]; Vitamin E [PMID 19244175]; arsenite(3-) [PMID 32406909]; atrazine [PMID 22378314]; benzo[a]pyrene [PMID 20106945]; bisphenol A [PMID 21786754, 30903817]; butan-1-ol [PMID 29432896]; diethylstilbestrol [PMID 36621641]; disodium selenite [PMID 18175754]; doxorubicin [PMID 29803840]; ivermectin [PMID 32959892]; pirinixic acid [PMID 19710929]; sodium arsenite [PMID 29361514, 34032870]; temozolomide [PMID 31758290]; valproic acid [PMID 19101580].
ARF5 is in a complex with G3BP1; RORA.